Relations between molecules in a Homo sapiens pathway from HumanCyc.
The pairs below are inferred automatically from reactions and complexes. Any citations are for those, not for the pair itself.

thiamine(1+) is consumed under control of TPK1 [PMID 11342111, 11342117, 11435118].
thiamine(1+) is used to produce adenosine 5'-monophosphate(2-), thiamine(1+) diphosphate(3-) [PMID 11342111, 11342117, 11435118].
TPK1 controls production of adenosine 5'-monophosphate(2-), thiamine(1+) diphosphate(3-) [PMID 11342111, 11342117, 11435118].

Genes (1): TPK1
Small molecules (3): adenosine 5'-monophosphate(2-); thiamine(1+); thiamine(1+) diphosphate(3-)

Pathway: thiamine salvage III